A KEGG ortholog group

Reactions catalysed:
Pentachlorophenol + Oxygen + NADPH + H+ <=> Chloranil + Cl- + NADP+ + H2O (R03982)
Bromoxynil + 2 NADPH + 2 H+ + Oxygen <=> 2,6-Dibromohydroquinone + 2 NADP+ + Hydrogen cyanide + H2O (R07779)

Pathways:
Chlorocyclohexane and chlorobenzene degradation (map00361)
Fluorobenzoate degradation (map00364)
Metabolic pathways (map01100)
Microbial metabolism in diverse environments (map01120)

Functional classification:
Enzymes > 1. Oxidoreductases > 1.14  Acting on paired donors, with incorporation or reduction of molecular oxygen > 1.14.13  With NADH or NADPH as one donor, and incorporation of one atom of oxygen into the other donor > 1.14.13.50  this ortholog

The ortholog described above: pentachlorophenol monooxygenase
KEGG ortholog K03391
Symbol: pcpB
EC: 1.14.13.50

Cross-references:
COG: COG0654
GO: 0018677

References:
Cai M and Xun L. Organization and regulation of pentachlorophenol-degrading genes in Sphingobium chlorophenolicum ATCC 39723. J Bacteriol 184:4672-80 (2002) doi:10.1128/JB.184.17.4672-4680.2002
Yadid I et al. Sequestration of a highly reactive intermediate in an evolving pathway for degradation of pentachlorophenol. Proc Natl Acad Sci U S A 110:E2182-90 (2013) doi:10.1073/pnas.1214052110
